MNXR153508: Fatty-Acid-Ligase-AMP--mycolic-acid

Reaction: Cyclopropanated methyl hydroxy keto meroacid ACP (1 cyclopropane ring) (MNXM7226) + AMP (MNXM728294) = Cyclopropanated methyl hydroxy keto meroacid AMP (1 cyclopropane ring) (MNXM7227) + ACP (MNXM740696)
Not balanced or not checked.
Compounds:
- Cyclopropanated methyl hydroxy keto meroacid ACP (1 cyclopropane ring) (MNXM7226; biggM:mkmeroacidcyc1ACP)
- AMP (MNXM728294; chebi:456215), C10H12N5O7P, charge -2, SMILES NC1=NC=NC2=C1N=CN2[C@@H]1O[C@H](COP(=O)([O-])[O-])[C@@H](O)[C@H]1O
- Cyclopropanated methyl hydroxy keto meroacid AMP (1 cyclopropane ring) (MNXM7227; biggM:mkmeroacidcyc1AMP)
- ACP (MNXM740696; seedM:cpd11493)

The same reaction in each source database:
- ModelSEED rxn10634 (Fatty-Acid-Ligase-AMP--mycolic-acid; FAMPL5; Fatty Acid Ligase AMP (mycolic acid)): AMP + 2 H+ + cyclopropanated methyl hydroxy keto meroacid ACP (1 cyclopropane ring) = ACP + cyclopropanated methyl hydroxy keto meroacid AMP (1 cyclopropane ring)
